# OVOL2-beta-catenin-TCF4 complex

Organism: Homo sapiens
Source: CORUM
Cell line: LS174T cells
Purification: coimmunoprecipitation
Reference: PMID 26619963

Subunits (3):
- CTNNB1 (catenin beta 1): Catenin beta-1
- OVOL2 (ovo like zinc finger 2): Transcription factor Ovo-like 2
- TCF4 (transcription factor 4): Transcription factor 4

Functions: regulation of canonical Wnt signaling pathway
Disease: Colorectal cancer (PMID:26619963).
